# REM2
Organism: Homo sapiens
Identifier: Q8IYK8
Protein name: GTP-binding protein REM 2

Regulation collected from pathway and interaction resources:
- FOXP3 (Forkhead box protein P3) regulates transcription of REM2 [HTRIdb; PMID 20554955]

Intercellular roles and location: intracellular, plasma membrane